Organism: Desulfomicrobium baculatum DSM 4028
Source: RegPrecise 3
Regulator type: Transcription factor
Size: 2 genes in 1 operons
Method: comparative genomics reconstruction; positions are relative to the first gene's start codon

Regulated operons:
- cooS-cooC. Site: TGTCAGCTAGGCGACA at -129 (score 5.8). Genes: cooS (Dbac_0934): Carbon monoxide dehydrogenase CooS subunit (EC 1.2.99.2); cooC (Dbac_0933): CO dehydrogenase accessory protein CooC (nickel insertion).

Regulon: CooA regulon
Biological process: Carbon monoxide utilization
Regulator family: CRP
Regulator locus tag: Dbac_0932
Regulog: CooA - Desulfovibrionales
